Gamma-aminobutyric acid receptor subunit alpha-2 (gene GABRA2, UniProt P10063, BMDBP01865)

Organism: Bos taurus
Type: enzyme
General function: Involved in chloride channel activity
Specific function: GABA, the major inhibitory neurotransmitter in the vertebrate brain, mediates neuronal inhibition by binding to the GABA/benzodiazepine receptor and opening an integral chloride channel.

Associated metabolites
Gamma-Aminobutyric acid; Chlorine